Curated chemical-gene interactions, Comparative Toxicogenomics Database
Organism: Rattus norvegicus

The compound results in increased expression of mRNA:
- Fos (PMID 2099192)
- Fosb (PMID 17324382)

The compound results in increased expression of protein:
- Fosb (PMID 17324382)

Interactions in context:
- the compound affects the reaction [CACNA1E protein results in increased transport of Barium] (PMID 12663092)
- Ro 31-8425 inhibits the reaction [the compound affects the reaction [CACNA1E protein results in increased transport of Barium]] (PMID 12663092)
- Heparin inhibits the reaction [the compound results in increased expression of FOS mRNA] (PMID 2099192)

Compound: 4-O-methyl-12-O-tetradecanoylphorbol 13-acetate (MeSH C020922)
